Sco-GEM: Respiration
Organism: Streptomyces coelicolor A3(2)
1 reaction and 1 gene.
The model file names no subsystems; reactions are grouped by the subsystem or pathway that their identifiers have in BiGG, VMH, KEGG or MetaCyc, so a group may be only a fragment of its pathway.

- ATP + Diphosphate -> ADP + Inorganic triphosphate in the cytoplasm. polyphosphate kinase (EC 2.7.4.1), encoded by SCO4145.